MNXR133082: reaction in the MetaNetX namespace

Reaction: hexanoate + 2 H(+) + 4-nitrophenol = 4-nitrophenyl hexanoate + H2O
Mass and charge balanced.
Compounds:
- hexanoate (MNXM1653; chebi:17120), C6H11O2, charge -1, SMILES CCCCCC(=O)[O-]
- H(+) (MNXM1; mnx:PROTON), H, charge 1, SMILES [H+]
- 4-nitrophenol (MNXM526; chebi:57917), C6H4NO3, charge -1, SMILES O=[N+]([O-])C1=CC=C([O-])C=C1
- 4-nitrophenyl hexanoate (MNXM66233; metacycM:CPD-13117), C12H15NO4, charge 0, SMILES CCCCCC(=O)OC1=CC=C([N+](=O)[O-])C=C1
- H2O (WATER; mnx:WATER), H2O, charge 0, SMILES [H]O[H]
EC numbers: 3.1.1; 3.1.1.1 (carboxylesterase); 3.1.1.2 (arylesterase); 3.1.1.74 (cutinase); 3.1.1.88 (pyrethroid hydrolase); 3.1.2.12 (S-formylglutathione hydrolase)

The same reaction in each source database:
- SABIO-RK 6964: H2O + p-Nitrophenyl caproate = Hexanoate + p-Nitrophenol
